Protein-N-terminal-5-oxo-prolines (cpd37002) in ModelSEED biochemistry

formula C7H8N2O3R2, charge 0; SMILES *C(=O)[C@H](*)NC(=O)[C@@H]1CCC(=O)N1

Synonyms: a [peptide] with an N-terminal 5-oxo-L-proline; a [protein] with an N-terminal 5-oxo-L-proline; a pyroglutamyl-[peptide]

MetaCyc Protein-N-terminal-5-oxo-prolines

Formed in:
- Proteins-with-N-Terminal-L-Glutamine <=> NH3 + Protein-N-terminal-5-oxo-prolines (rxn41770, EC 2.3.2.5)
- Proteins-with-N-Terminal-L-Glutamate <=> H2O + Protein-N-terminal-5-oxo-prolines (rxn44194)
Consumed in:
- H2O + Protein-N-terminal-5-oxo-prolines <=> 5-Oxoproline + N-Terminal amino acid (rxn47211, EC 3.4.19.3)